Pathway: ADP-L-glycero-beta-D-manno-heptose biosynthesis
Organism: Nitratidesulfovibrio vulgaris (strain DP4) (Desulfovibrio vulgaris)

Class: Nucleotide-sugar biosynthesis

Sub-pathway: ADP-L-glycero-beta-D-manno-heptose from D-glycero-beta-D-manno-heptose 7-phosphate
Step 4 of 4: ADP-L-glycero-D-manno-heptose-6-epimerase, gene hldD (Dvul_2460), UniProt A1VGB0, EC 5.1.3.20
  ADP-D-glycero-beta-D-manno-heptose = ADP-L-glycero-beta-D-manno-heptose [RHEA:17577]
  Cofactors: NADP(+)
  Function: Catalyzes the interconversion between ADP-D-glycero-beta-D-manno-heptose and ADP-L-glycero-beta-D-manno-heptose via an epimerization at carbon 6 of the heptose.
  Evidence for the pathway: by sequence model
